ZNF365: innate immunity interactions
Curated in InnateDB. Organism: Homo sapiens.

- APP interacts with ZNF365 (physical association). protein array, PMID 21832049